Organism: Homo sapiens

Regulation collected from pathway and interaction resources:
- GATA1 (Erythroid transcription factor) induces transcription of [this gene product] [TransmiR; PMID 23208504]
- GATA3 (Trans-acting T-cell-specific transcription factor GATA-3) induces transcription of [this gene product] [TransmiR; PMID 25339353]
- TP63 (Tumor protein 63) represses transcription of [this gene product] [TransmiR; PMID 22228303]

Target: hsa-miR-138-5p
Identifier: MIMAT0000430